MNXR120601: reaction in the MetaNetX namespace

Reaction: 15-O-deacetylcalonectrin (MNXM164060) + an oxidized flavin (MNXM729100) + H2O (WATER) = isotrichodermin (MNXM727690) + a reduced flavin (MNXM728238) + O2 (MNXM735438)
Not balanced or not checked.
Compounds:
- 15-O-deacetylcalonectrin (MNXM164060; seedM:cpd34398), C17H24O5, charge 0, SMILES CC(=O)O[C@@H]1C[C@@]2(C)C3(CO3)[C@@H]1O[C@@H]1C=C(C)CC[C@@]12CO
- an oxidized flavin (MNXM729100; chebi:60531), C12H8N4O2*, charge -1, SMILES [*]N1C2=CC(C)=C(C)C=C2N=C2C(=O)[N-]C(=O)N=C21
- H2O (WATER; mnx:WATER), H2O, charge 0, SMILES [H]O[H]
- isotrichodermin (MNXM727690; seedM:cpd34840), C17H24O4, charge 0, SMILES CC(=O)O[C@@H]1C[C@@]2(C)C3(CO3)[C@@H]1O[C@@H]1C=C(C)CC[C@@]12C
- a reduced flavin (MNXM728238; chebi:62787), C12H11N4O2*, charge 0, SMILES [*]N1C2=CC(C)=C(C)C=C2NC2=C1NC(=O)NC2=O
- O2 (MNXM735438; chebi:15379), O2, charge 0, SMILES O=O
EC numbers: 1.14.14

The same reaction in each source database:
- MetaCyc RXN-17036: isotrichodermin + a reduced [NADPH-hemoprotein reductase] + dioxygen => 15-decalonectrin + an oxidized [NADPH-hemoprotein reductase] + H2O
